Thiamine diphosphate biosynthesis in Escherichia coli O17:K52:H18 (strain UMN026 / ExPEC)

Class: Cofactor biosynthesis

Member: Phosphomethylpyrimidine synthase, gene thiC (ECUMN_4518), UniProt B7NFT5, EC 4.1.99.17
  5-amino-1-(5-phospho-beta-D-ribosyl)imidazole + S-adenosyl-L-methionine = 4-amino-2-methyl-5-(phosphooxymethyl)pyrimidine + CO + 5'-deoxyadenosine + formate + L-methionine + 3 H(+) [RHEA:24840]
  Cofactors: [4Fe-4S] cluster
  Evidence for the pathway: by sequence model
Member: Thiazole synthase, gene thiG (ECUMN_4514), UniProt B7NFT1, EC 2.8.1.10
  [ThiS sulfur-carrier protein]-C-terminal-Gly-aminoethanethioate + 2-iminoacetate + 1-deoxy-D-xylulose 5-phosphate = [ThiS sulfur-carrier protein]-C-terminal Gly-Gly + 2-[(2R,5Z)-2-carboxy-4-methylthiazol-5(2H)-ylidene]ethyl phosphate + 2 H2O + H(+) [RHEA:26297]
  Location: Cytoplasm
  Evidence for the pathway: by sequence model
Member: tRNA sulfurtransferase, gene thiI (ECUMN_0462), UniProt B7N8X6, EC 2.8.1.4
  [ThiI sulfur-carrier protein]-S-sulfanyl-L-cysteine + a uridine in tRNA + 2 reduced [2Fe-2S]-[ferredoxin] + ATP + H(+) = [ThiI sulfur-carrier protein]-L-cysteine + a 4-thiouridine in tRNA + 2 oxidized [2Fe-2S]-[ferredoxin] + AMP + diphosphate [RHEA:24176]
  [ThiS sulfur-carrier protein]-C-terminal Gly-Gly-AMP + S-sulfanyl-L-cysteinyl-[cysteine desulfurase] + AH2 = [ThiS sulfur-carrier protein]-C-terminal-Gly-aminoethanethioate + L-cysteinyl-[cysteine desulfurase] + A + AMP + 2 H(+) [RHEA:43340]
  Location: Cytoplasm
  Evidence for the pathway: by sequence model

Sub-pathway: 4-methyl-5-(2-phosphoethyl)-thiazole from 5-(2-hydroxyethyl)-4-methylthiazole
Step 1 of 1: Hydroxyethylthiazole kinase, gene thiM (ECUMN_2436), UniProt B7NCD4, EC 2.7.1.50
  5-(2-hydroxyethyl)-4-methylthiazole + ATP = 4-methyl-5-(2-phosphooxyethyl)-thiazole + ADP + H(+) [RHEA:24212]
  Cofactors: Mg(2+)
  Evidence for the pathway: by sequence model

Sub-pathway: thiamine phosphate from thiamine
Step 1 of 1: Thiamine kinase, gene thiK (ECUMN_1284), UniProt B7NAY4, EC 2.7.1.89
  thiamine + ATP => thiamine phosphate + ADP + H(+) [RHEA:12012]
  Evidence for the pathway: by sequence model
